MNXR156508: Lipopolysaccharide with a very long O-antigenconsisting of 15 repeat unitsgroup O:3 10 export

Reaction: Extracellular lipopolysaccharide group O:3 10 with a very long O antigen polysaccharide [side 1] = Extracellular lipopolysaccharide group O:3 10 with a very long O antigen polysaccharide [side 2]
Mass and charge balanced. Transport between compartments.
Compounds:
- Extracellular lipopolysaccharide group O:3 10 with a very long O antigen polysaccharide (MNXM1092122; biggM:LPS3_10_VL)

The same reaction in each source database:
- BiGG EX_LPS3_10_VL_e (Lipopolysaccharide with a very long O-antigenconsisting of 15 repeat unitsgroup O:3 10 export): Extracellular lipopolysaccharide group O:3 10 with a very long O antigen polysaccharide [model boundary] = Extracellular lipopolysaccharide group O:3 10 with a very long O antigen polysaccharide [extracellular]
- BiGG LPS3_10TVL (Lipopolysaccharide with very long O-antigen consisting of 100 repeat units group O:3 10 lpt translocase via ATP binding cassette): Extracellular lipopolysaccharide group O:3 10 with a very long O antigen polysaccharide [extracellular] = Extracellular lipopolysaccharide group O:3 10 with a very long O antigen polysaccharide [periplasm]
